Organism: Homo sapiens
Source: UniProt keyword, keyword

Members (11):
- APOA5, APOB, APOBR, APOC1, APOC2, APOC3, APOE, APOO, LPL, LSR, VLDLR

Category: VLDL